Global connectivity in genome-scale metabolic networks revealed by comprehensive FBA-based pathway analysis
Global connectivity in genome-scale metabolic networks revealed by comprehensive FBA-based pathway analysis. Yajie Gao, et al. BMC Microbiol. 2021;21:292. PMC8543872, F2

The calculated pathways from chorismate to pyruvate in the model before (A) and after (B) adding demand reactions for all carbon-containing molecules. The chorismate input flux was set at 10 mmol/gDCW/h, equal to 100 mmolC/gDCW/h as chorismate contains 10 carbon atoms. Three carbon-containing metabolites were produced in pathway A: pyruvate (3 C atoms), enterochelin (30 C) and indole (8 C). The output flux of pyruvate is only 2 mmol/gDCW/h, accounting for only 6 % of the carbon input from chorismate. The main outputs of pathway A are actually enterochelin (45 % C) and indole (44 % C). Pyruvate is just a byproduct of two reactions in the pathway, and most of the produced pyruvate is also reused through serine (dashed lines are a simplified representation of many reactions in the pathway) to produce enterochelin. Therefore, it is not reasonable to regard pathway A as converting chorismate to pyruvate. After adding demand reactions for 4-hydroxybenzoate, pathway B that contains only one main reaction in which pyruvate is a product was obtained. ichor: Isochorismate; 23ddhb: 2, 3-Dihydro-2, 3-dihydroxybenzoate; 23dhb: 2, 3-Dihydroxybenzoate; 23dhba: (2,3-Dihydroxybenzoyl)adenylate; anth: Anthranilate; pran: N-(5-Phospho-D-ribosyl)anthranilate; 2cpr5p: 1-(2-Carboxyphenylamino)-1-deoxy-D-ribulose 5-phosphate; 3ig3p: C’-(3-Indolyl)-glycerol 3-phosphate
